Text mining of the figure suggests these Homo sapiens genes: UGT8

Caption: Scheme of the Gb3 biosynthetic pathway. Depicted are the three enzymes and their respective products of the Gb3 pathway of eukaryotic cells ().
Paper: Epigallocatechin-3-gallate Suppresses Galactose-α1,4-galactose-β1,4-glucose Ceramide Expression in TNF-α Stimulated Human Intestinal Epithelial Cells Through Inhibition of MAPKs and NF-κB. Dong-Oh Moon, et al. J Korean Med Sci. 2005 Aug;20(4):548-554. PMC2782146, Fig. 6
Pathway figure: Scheme of the Gb3 biosynthetic pathway
